Type: protein
Organism: Homo sapiens

Targets:
- [this protein] up-regulates Differentiation (phenotype) (indirect). PMID 17081971
- [this protein] up-regulates Proliferation (phenotype) (indirect). PMID 17081971
- [this protein] up-regulates Survival (phenotype) (indirect). PMID 17081971
- [this protein] increases the expression of ALX4 by binding. PMID 11696550
- [this protein] increases the expression of CCND1 by transcriptional regulation (indirect). PMID 19653274
- [this protein] increases the expression of CDH2 by transcriptional regulation. PMID 28670499
- [this protein] increases the expression of CEBPA by transcriptional regulation (indirect). PMID 19620402
- [this protein] increases the expression of CLDN2 by transcriptional regulation (indirect). PMID 14751232
- [this protein] increases the expression of ELANE by transcriptional regulation (indirect). PMID 14594802
- [this protein] increases the expression of FST by transcriptional regulation. PMID 24344199
- [this protein] increases the expression of MYC by transcriptional regulation (indirect). PMID 19653274
- [this protein] increases the expression of MYF5 by transcriptional regulation (indirect). PMID 16936075
- [this protein] up-regulates the activity of NCAM1 by transcriptional regulation (indirect). PMID 11696550
- [this protein] increases the expression of OCA2 by transcriptional regulation (indirect). PMID 22234890
- [this protein] increases the expression of PITX2 by transcriptional regulation (indirect). PMID 19850024
- [this protein] increases the expression of SNAI1 by transcriptional regulation. PMID 28670499
- [this protein] increases the expression of VIM by transcriptional regulation. PMID 28670499
- [this protein] represses the expression of DSG4 by transcriptional regulation (indirect). PMID 19683850
- [this protein] represses the expression of IL4 by transcriptional regulation (indirect). PMID 18579517

Regulator: LEF1
Identifier: Q9UJU2
Protein name: Lymphoid enhancer-binding factor 1